SLCO2A1
Organism: Homo sapiens
Identifier: Q92959
Protein name: Solute carrier organic anion transporter family member 2A1

Regulation collected from pathway and interaction resources:
AR (Androgen receptor) regulates transcription of SLCO2A1 [HTRIdb; PMID 20610535]

Intercellular roles and location: cell surface, extracellular, intracellular, plasma membrane, plasma membrane transmembrane, receptor, transmembrane, transporter